Organism: Homo sapiens

Complexes listed under this subunit:
1. [this subunit] x2 [PDB; PDB:8w6o, PDB:8y5y, PDB:8w6n, PDB:8w6h, PDB:8y5x, PDB:8w6t, PDB:8y5w, PDB:8y5u]

Subunit: SLC13A1